INPPL1 (inositol polyphosphate phosphatase-like 1)
Signalling relations curated in SPIKE. Organism: Homo sapiens.

- Upstream: MIR205 inhibits (-) INPPL1 [Yu 2008, PMID 19033458]
- Upstream: ABL1 regulates (effect not stated) INPPL1 by phosphorylation [Colicelli 2010, PMID 20841568] [ 0, PMID 16858728]
- Interacts with: GRAP [PMID 15456754]; SORBS1 (Y2H) [PMID 12504111]; EGFR [PMID 11349134]; GRB2 [PMID 15456754]; SHC1 [PMID 11349134]; ITSN1 [PMID 18692052]